# Gatifloxacin (INN)
KEGG drug D08011
Also called: Gatifloxacin anhydrous; Zymer (TN)

## Properties
Formula: C19H22FN3O4
Exact mass: 375.1594
Mol weight: 375.39

## Efficacy
Antibacterial, Nucleic acid biosynthesis inhibitor

## Diseases
Bacterial conjunctivitis

## Targets
DNA gyrase
topoisomerase IV

## Class
Antibacterial
DG01550  Quinolone
DG01549  Fluoroquinolone

## Classification
Anatomical Therapeutic Chemical (ATC) classification > J ANTIINFECTIVES FOR SYSTEMIC USE > J01 ANTIBACTERIALS FOR SYSTEMIC USE > J01M QUINOLONE ANTIBACTERIALS > J01MA Fluoroquinolones > J01MA16 Gatifloxacin
Anatomical Therapeutic Chemical (ATC) classification > S SENSORY ORGANS > S01 OPHTHALMOLOGICALS > S01A ANTIINFECTIVES > S01AE Fluoroquinolones > S01AE06 Gatifloxacin
USP drug classification > Ophthalmic Agents > Ophthalmic Anti-Infectives > Antibacterials, Ophthalmic > Gatifloxacin
Drug groups > Antibacterial > DG01550  Quinolone > DG01549  Fluoroquinolone > DG00628  Gatifloxacin
Antimicrobials > Antibacterials > Nucleic acid synthesis inhibitor > Fluoroquinolone

## Comment
Same as: C07661
ATC code: J01MA16 S01AE06
Chemical structure group: DG00628
Product (DG00628): D00589<JP/US>

## Cross-references
CAS: 160738-57-8
PubChem: 96024704
LigandBox: D08011
